Reaction: ATP + 3-(4-Hydroxyphenyl)pyruvate + 3-(4-Hydroxyphenyl)pyruvoyl-[pcp] <=> AMP + Diphosphate + Atromentin + Peptidyl-carrier protein
KEGG reaction R13507

Equation
ATP + 3-(4-Hydroxyphenyl)pyruvate + 3-(4-Hydroxyphenyl)pyruvoyl-[pcp] <=> AMP + Diphosphate + Atromentin + Peptidyl-carrier protein

Compounds
- ATP (C00002, C10H16N5O13P3)
- Diphosphate (C00013, H4P2O7)
- AMP (C00020, C10H14N5O7P)
- 3-(4-Hydroxyphenyl)pyruvate (C01179, C9H8O4)
- Peptidyl-carrier protein (C21097, HSR)
- 3-(4-Hydroxyphenyl)pyruvoyl-[pcp] (C23041)
- Atromentin (C23042, C18H12O6)

Enzymes
- atromentin synthase (EC 6.4.1.10)

Orthologs
- atromentin synthase (atrA, greA, K28347)

Comment
- the second step of two-step reaction (see R13505, R13506+R13507)
